Organism: Mus musculus

Ligands in cell-cell communication lists:
Csf1 (Macrophage colony-stimulating factor 1): listed by Baccin 2020, Cain 2020, CellChatDB v2, CellTalkDB, ConnectomeDB2025, Ding 2016, NicheNet v1, OmniPath ligrecextra, Skelly 2018, Yuzwa 2016; CSF signalling; secreted signaling; KEGG: mmu04060; stimulation; Cytokine; secreted ligand; curators' verdict: correct; PMID 2161876, 1825054, 27083478, 31173370, 2408759, 8355686, 22153499, 26095744, 7883784, 22483114, 26235028, 22902366, 1702217, 39416792, 24890514
Csf2 (Granulocyte-macrophage colony-stimulating factor): listed by Baccin 2020, Cain 2020, CellTalkDB, Ding 2016, LIANA mouse consensus, NicheNet v1, OmniPath ligrecextra, Skelly 2018; Cytokine; secreted ligand; curators' verdict: not expressed; PMID 31173370
Csf3 (Granulocyte colony-stimulating factor): listed by Baccin 2020, Cain 2020, CellTalkDB, Ding 2016, LIANA mouse consensus, NicheNet v1, OmniPath ligrecextra, Skelly 2018; Cytokine; secreted ligand; curators' verdict: not expressed; PMID 31173370
Il34 (Interleukin-34): listed by Baccin 2020, Cain 2020, CellChatDB v2, CellTalkDB, ConnectomeDB2025, NicheNet v1, OmniPath ligrecextra, Skelly 2018; CSF signalling; secreted signaling; KEGG: mmu04060; inferred from the human pair; predicted; stimulation; Interleukin; secreted ligand; curators' verdict: correct; PMID 31173370, 18467591, 22729249, 26095744, 22483114, 23478061, 29796177, 31616414, 39416792, 30205037, 24890514
Csf1+Il34: listed by LIANA mouse consensus
Trem2 (Triggering receptor expressed on myeloid cells 2): listed by ConnectomeDB2025; inferred from the human pair; PMID 33841415

Receptor: Csf1r
Protein name: Macrophage colony-stimulating factor 1 receptor